# wcaA, putative glycosyl transferase (Escherichia coli K-12)

Lipid-related gene in the LIPID MAPS Proteome Database (LMP007601). Gene ID 946570. UniProt P77414.

Synonyms: ECK2053; JW2044
Summary: WcaA is believed to be a glycosyl transferase involved in colanic acid synthesis based on sequence similarity and its presence in a putative colanic acid synthesis operon . [More information is available at EcoCyc: G7104].
Pathway: Slime biogenesis; slime polysaccharide biosynthesis.
Similarity: To R.meliloti ExoO. {ECO:0000305}.
GO function: transferase activity (IEA)
GO process: lipopolysaccharide biosynthetic process (IEA); slime layer polysaccharide biosynthetic process (IEA)
Domains: Colanic_acid_synth_WcaA; Glycosyltransferase 2-like; Nucleotide-diphospho-sugar transferases